A KEGG ortholog group

Functional classification
  KEGG Orthology (KO) > Brite Hierarchies > Protein families: signaling and cellular processes > Cilium and associated proteins
  KEGG Orthology (KO) > Brite Hierarchies > Protein families: signaling and cellular processes > Ion channels
  Cilium and associated proteins > Motile cilia and associated proteins > Sperm associated proteins
  Ion channels > Voltage-gated cation channels > Calcium channel, sperm-associated (CatSper)

The ortholog described above: cation channel sperm-associated protein 4
KEGG ortholog K16892
Symbol: CATSPER4

Genes in model organisms
  Homo sapiens (human): CATSPER4
  Mus musculus (house mouse): Catsper4
  Rattus norvegicus (rat): Catsper4

Cross-references
  GO: 0005227 0005245
  TC: 1.A.1.19.1 1.A.1.19.3

References
  Lobley A et al. Identification of human and mouse CatSper3 and CatSper4 genes: characterisation of a common interaction domain and evidence for expression in testis. Reprod Biol Endocrinol 1:53 (2003) doi:10.1186/1477-7827-1-53
